serine-threonine-isoleucine rich protein
KEGG ortholog K23602
Symbol: EhSTIRP

[Pathways]
  Amoebiasis (map05146)

[References]
  MacFarlane RC and Singh U. Identification of an Entamoeba histolytica serine-, threonine-, and isoleucine-rich protein with roles in adhesion and cytotoxicity. Eukaryot Cell 6:2139-46 (2007) doi:10.1128/EC.00174-07
